Reaction catalysed:
- D-arabinonate = 2-dehydro-3-deoxy-D-arabinonate + H2O
Rhea reactions: D-arabinonate = 2-dehydro-3-deoxy-D-arabinonate + H2O (RHEA:21836)
Cofactors recorded on its proteins: Mg(2+) (1)

Swiss-Prot proteins (1 in 1 organisms):
- Saccharolobus solfataricus (strain ATCC 35092 / DSM 1617 / JCM 11322 / P2) (Sulfolobus solfataricus): araD (Q97U96)

This is EC 4.2.1.5, arabinonate dehydratase.
Other names: D-arabinonate hydro-lyase
Class: Lyases (EC 4.-.-.-) > Carbon-oxygen lyases (EC 4.2.-.-) > Hydro-lyases (EC 4.2.1.-)
